EC 1.5.1.3: dihydrofolate reductase (BRENDA) (part 22 of 34)
Reaction: 5,6,7,8-tetrahydrofolate + NADP+ = 7,8-dihydrofolate + NADPH + H+

kcat (continued):
- 3.67 s-1 for NADPH (pH 6.5); Lacticaseibacillus casei [Freisheim 1984]
- 3.75 s-1 for 7,8-dihydrofolate (mutant enzyme T86N, in 50 mM TES, pH 7.0, at 37°C); Trypanosoma brucei [Vanichtanankul 2011]
- 3.8 s-1 for 7,8-dihydrofolate (mutant enzyme R44M, at 15°C, pH not specified in the publication); Escherichia coli [Yokota 2010]
- 3.8 s-1 for dihydrofolate (mutant H26Y/Q60K/A77V/V78A/Q81H/Q91S/L100V/E133A/A149T, pH 7.0, 25°C); Streptococcus pneumoniae [Lee 2010]
- 30.4 s-1 for 7,8-dihydrofolate (mutant M42C, pH 7.0, 25°C); Escherichia coli [Ohmae 2005]
- 31.5 s-1 for dihydrofolate (wild-type, pH 7.0, 25°C); Streptococcus pneumoniae [Lee 2010]
- 31.9 s-1 for 7,8-dihydrofolate (deletion mutant DELTAArg52/DELTAAla145, at pH 7.0 and 25°C); Escherichia coli [Horiuchi 2010]
- 32.5 s-1 for 7,8-dihydrofolate (at pH 7.0 and 35°C); Moritella profunda [Evans 2010]
- 33 s-1 for 7,8-dihydrofolate (chimera with Plasmodium falciparum enzyme, pH 7, 25°C); Escherichia coli [Rodrigues 2019]
- 34.8 s-1 for 7,8-dihydrofolate (mutant circular ANLYF-G8, 15°C, pH 7.0); Escherichia coli [Takahashi 2007]
- 35 s-1 for 7,8-dihydrofolate (pH 7.4, 37°C, mutant Q35S); Homo sapiens [Cody 2009b]
- 35.9 s-1 for NADP+ (pH 7.8, 25°C, recombinant enzyme); Schistosoma mansoni [Serrao 2017]
- 36 s-1 for 7,8-dihydrofolate (recombinant mutant S108T); Plasmodium falciparum [Sirawaraporn 1997]
- 36.7 s-1 for 7,8-dihydrofolate (mutant linear ANLYF-G6, 15°C, pH 7.0); Escherichia coli [Takahashi 2007]
- 37 s-1 for 7,8-dihydrofolate (chimera with Streptococcus dysgalactiae enzyme, pH 7, 25°C); Escherichia coli [Rodrigues 2019]
- 37 s-1 for 7,8-dihydrofolate (recombinant mutant S108Q); Plasmodium falciparum [Sirawaraporn 1997]
- 38 s-1 for 7,8-dihydrofolate (recombinant mutant K37Q, pH 7.4, 37°C); Pneumocystis carinii [Cody 2013]
- 38 s-1 for NADPH (recombinant mutant K37Q, pH 7.4, 37°C); Pneumocystis carinii [Cody 2013]
- 38.7 s-1 for 7,8-dihydrofolate (mutant circular ANLYF-G7, 15°C, pH 7.0); Escherichia coli [Takahashi 2007]
- 39 s-1 for 7,8-dihydrofolate (recombinant mutant Q35K, pH 7.4, 37°C); Homo sapiens [Cody 2013]
- 39 s-1 for NADPH (recombinant mutant Q35K, pH 7.4, 37°C); Homo sapiens [Cody 2013]
- 39.6 s-1 for 7,8-dihydrofolate (at pH 7.0 and 40°C); Moritella profunda [Evans 2010]
- 4 s-1 for 7,8-dihydrofolate (+ NADPH); Lacticaseibacillus casei [Dann 1976]
- 4.05 s-1 for NADPH (pH 7.5, temperature not specified in the publication, cosubstrate: 10-formyl-dihydrofolate); Escherichia coli [Sah 2018]
- 4.3 s-1 for 7,8-dihydrofolate (mutant F31G/Q35N, pH 7.6, 23°C); Homo sapiens [Volpato 2007]
- 4.54 s-1 for 7,8-dihydrofolate (mutant enzyme T86S, in 50 mM TES, pH 7.0, at 37°C); Trypanosoma brucei [Vanichtanankul 2011]
- 4.6 s-1 for 10-formyl-dihydrofolate (pH 7.5, temperature not specified in the publication); Escherichia coli [Sah 2018]
- 4.6 s-1 for 7,8-dihydrofolate (mutant M1A/C85A/C152S, 15°C, pH 7.0); Escherichia coli [Iwakura 2006]
- 4.67 s-1 for 7,8-dihydrofolate (wild-type enzyme); Mus musculus [Haber 1981]
- 4.8 s-1 for 7,8-dihydrofolate (mutant M1P/C85A/C152S, 15°C, pH 7.0); Escherichia coli [Iwakura 2006]
- 4.8 s-1 for 7,8-dihydrofolate (mutant enzyme F96I, at pH 7.0 and 25°C); Bacillus anthracis [Beierlein 2010]
- 4.9 s-1 for 7,8-dihydrofolate (mutant C85A/C152S, 15°C, pH 7.0); Escherichia coli [Iwakura 2006]
- 4.97 s-1 for 7,8-dihydrofolate (recombinant mutant A31K); Haloferax volcanii [Blecher 1993]
- 40 s-1 for 7,8-dihydrofolate (pH 7.4, 37°C, wild-type enzyme and mutant N64F); Homo sapiens [Cody 2009b]
- 40.5 s-1 for 7,8-dihydrofolate (mutant M1A/M16N/M20L/M42Y/C85A/M92F/C152S, 15°C, pH 7.0); Escherichia coli [Takahashi 2007]
- 40.5 s-1 for 7,8-dihydrofolate (mutant M1A/M16N/M20L/M42Y/M92F/C85A/C152S, 15°C, pH 7.0); Escherichia coli [Iwakura 2006]
- 40.8 s-1 for 7,8-dihydrofolate (mutant linear ANLYF-G8, 15°C, pH 7.0); Escherichia coli [Takahashi 2007]
- 41.1 s-1 for 7,8-dihydrofolate (deletion mutant DELTAGly67/DELTAAla145, at pH 7.0 and 25°C); Escherichia coli [Horiuchi 2010]
- 41.7 s-1 for 7,8-dihydrofolate (mutant linear ANLYF-G7, 15°C, pH 7.0); Escherichia coli [Takahashi 2007]
- 43 s-1 for 7,8-dihydrofolate (pH 7.4, 37°C, mutant Q35K/N64F); Homo sapiens [Cody 2009b]
- 43 s-1 for 7,8-dihydrofolate (recombinant mutant Q35K/N64F, pH 7.4, 37°C); Homo sapiens [Cody 2013]
- 43 s-1 for NADPH (recombinant mutant Q35K/N64F, pH 7.4, 37°C); Homo sapiens [Cody 2013]
- 43.7 s-1 for 7,8-dihydrofolate (mutant circular ANLYF-G6, 15°C, pH 7.0); Escherichia coli [Takahashi 2007]
- 45 s-1 for 7,8-dihydrofolate (recombinant mutant K37S, pH 7.4, 37°C); Pneumocystis carinii [Cody 2013]
- 45 s-1 for NADPH (recombinant mutant K37S, pH 7.4, 37°C); Pneumocystis carinii [Cody 2013]
- 45.5 s-1 for 7,8-dihydrofolate (mutant M42Y, pH 7.0, 25°C); Escherichia coli [Ohmae 2005]
- 47 s-1 for 7,8-dihydrofolate (pH 7.4, 37°C, mutant N64S); Homo sapiens [Cody 2009b]
- 47 s-1 for 7,8-dihydrofolate (recombinant mutant S69N, pH 7.4, 37°C); Pneumocystis jirovecii [Cody 2013]
- 47 s-1 for NADPH (recombinant mutant S69N, pH 7.4, 37°C); Pneumocystis jirovecii [Cody 2013]
- 48 s-1 for 7,8-dihydrofolate (pH 7.4, 37°C, mutant Q35K); Homo sapiens [Cody 2009b]
- 5 s-1 for 7,8-dihydrofolate (pH 7.4); Gallus gallus [Kaufman 1966]
- 5 s-1 for 7,8-dihydrofolate (recombinant bifunctional enzyme); Trypanosoma brucei [Gamarro 1995]
- 5.03 s-1 for 7,8-dihydrofolate (pH 7.0, 30°C, mutant D31N); Mycobacterium avium [Boeck 2007]
- 5.1 s-1 for NADPH (25°C, pH 7.6); Bos taurus [Navarro-Peran 2005]
- 5.3 s-1 for 7,8-dihydrofolate (mutant M1S/C85A/C152S, 15°C, pH 7.0); Escherichia coli [Iwakura 2006]
- 5.3 s-1 for 7,8-dihydrofolate (wild-type, 15°C, pH 7.0); Escherichia coli [Iwakura 2006, Takahashi 2007]
- 5.4 s-1 for 7,8-dihydrofolate (wild type enzyme, at 15°C, pH not specified in the publication); Escherichia coli [Yokota 2010]
- 5.7 s-1 for 7,8-dihydrofolate (mutant enzyme R44K, at 15°C, pH not specified in the publication); Escherichia coli [Yokota 2010]
- 5.8 s-1 for 7,8-dihydrofolate (mutant enzyme R44S, at 15°C, pH not specified in the publication); Escherichia coli [Yokota 2010]
- 5.9 s-1 for 7,8-dihydrofolate (at pH 7.0 and 5°C); Moritella profunda [Evans 2010]
- 51 s-1 for 7,8-dihydrofolate (recombinant mutant S37Q, pH 7.4, 37°C); Pneumocystis jirovecii [Cody 2013]
- 51 s-1 for dihydrofolate (pH 7.5, 25°C, cosubstrate: NADPH); Homo sapiens [Chazarra 2010]
- 51 s-1 for NADPH (pH 7.5, 25°C, cosubstrate: dihydrofolate); Homo sapiens [Chazarra 2010]
- 51 s-1 for NADPH (recombinant mutant S37Q, pH 7.4, 37°C); Pneumocystis jirovecii [Cody 2013]
- 52.7 s-1 for 7,8-dihydrofolate (triple mutant L16M/L20M/L42M from plasmid); Escherichia coli [Shaw 1999]
- 53 s-1 for 7,8-dihydrofolate (pH 7.4, 37°C, wild-type enzyme); Pneumocystis jirovecii [Cody 2009b]
- 57 s-1 for 7,8-dihydrofolate (recombinant mutant S37K/S69F, pH 7.4, 37°C); Pneumocystis jirovecii [Cody 2013]
- 57 s-1 for NADPH (recombinant mutant S37K/S69F, pH 7.4, 37°C); Pneumocystis jirovecii [Cody 2013]
- 6.4 s-1 for 7,8-dihydrofolate (mutant F31P, pH 7.6, 23°C); Homo sapiens [Volpato 2007]
- 60.9 s-1 for NADPH (wild-type, 25°C, pH 7.0); Plasmodium falciparum [Kamchonwongpaisan 2007]
- 7 s-1 for 7,8-dihydrofolate (native enzyme); Human gammaherpesvirus 8 [Cinquina 2000]
- 7.2 s-1 for 7,8-dihydrofolate (pH 6.8, 23°C); Methylorubrum extorquens [Burton 2018]
- 7.2 s-1 for 7,8-dihydrofolate (pH 7.0, 30°C, mutant L32D); Mycobacterium avium [Boeck 2007]
- 7.4 s-1 for 7,8-dihydrofolate (pH 6, 25°C); Wuchereria bancrofti [Tobias 2018]
- 7.6 s-1 for 7,8-dihydrofolate (mutant R53M enzyme); Leishmania major [Arrebola 1994]
- 72 s-1 for 7,8-dihydrofolate (mutant N51I/C59R/S108N/I164L, pH 7.0); Plasmodium falciparum [Japrung 2007]
- 78 s-1 for 7,8-dihydrofolate (recombinant mutant S37K/S69N, pH 7.4, 37°C); Pneumocystis jirovecii [Cody 2013]
- 78 s-1 for NADPH (recombinant mutant S37K/S69N, pH 7.4, 37°C); Pneumocystis jirovecii [Cody 2013]
- 8.2 s-1 for 7,8-dihydrofolate (at pH 7.0 and 10°C); Moritella profunda [Evans 2010]
- 8.33 s-1 for 7,8-dihydrofolate; Homo sapiens [Morandi 1981]
- 8.5 s-1 for NADPH (pH 6.0, 25°C, presence of 200 mM NaCl); Haloarcula japonica [Miyashita 2017]
- 8.5 s-1 for NADPH (pH 7.0, 30°C, mutant D31N); Mycobacterium avium [Boeck 2007]
- 8.63 s-1 for 7,8-dihydrofolate (pH 6.0); Homo sapiens [Jarabak 1971]
- 80.3 s-1 for NADPH (pH 7.0, 25°C, under atmospheric pressure); Moritella yayanosii [Murakami 2010]
- 83 s-1 for 7,8-dihydrofolate (recombinant mutant S69F, pH 7.4, 37°C); Pneumocystis jirovecii [Cody 2013]
- 83 s-1 for NADPH (recombinant mutant S69F, pH 7.4, 37°C); Pneumocystis jirovecii [Cody 2013]
- 83.8 s-1 for dihydrofolate (pH 7.0, 25°C, under atmospheric pressure); Moritella yayanosii [Murakami 2010]
- 86.8 s-1 for NADPH (pH 7.0, 25°C, under atmospheric pressure); Shewanella violacea [Murakami 2010]
- 88 s-1 for 7,8-dihydrofolate (recombinant wild-type enzyme); Plasmodium falciparum [Sirawaraporn 1997]
- 89 s-1 for 7,8-dihydrofolate (mutant M42W, pH 7.0, 25°C); Escherichia coli [Ohmae 2005]
- 9 s-1 for 7,8-dihydrofolate (chimera with Homo sapiens enzyme, pH 7, 25°C); Escherichia coli [Rodrigues 2019]
- 9.3 s-1 for 7,8-dihydrofolate (wild type enzyme, at pH 7.0 and 25°C); Bacillus anthracis [Beierlein 2010]
- 9.4 s-1 for 7,8-dihydrofolate (mutant F31S/Q35E, pH 7.6, 23°C); Homo sapiens [Volpato 2007]
- 9.5 s-1 for 7,8-dihydrofolate (recombinant double mutant L30K/A31K); Haloferax volcanii [Blecher 1993]
- 90 s-1 for dihydrofolate (pH 7.0, 25°C, under atmospheric pressure); Shewanella violacea [Murakami 2010]
- 92 s-1 for 7,8-dihydrofolate (recombinant mutant S108N); Plasmodium falciparum [Sirawaraporn 1997]
- 95 s-1 for 7,8-dihydrofolate (recombinant mutant S37Q/S69N, pH 7.4, 37°C); Pneumocystis jirovecii [Cody 2013]
- 95 s-1 for NADPH (recombinant mutant S37Q/S69N, pH 7.4, 37°C); Pneumocystis jirovecii [Cody 2013]
- 96.3 s-1 for 7,8-dihydrofolate (deletion mutant DELTAArg52, at pH 7.0 and 25°C); Escherichia coli [Horiuchi 2010]

kcat/KM:
- 10 mM-1 s-1 for 7,8-dihydrofolate (deletion mutant DELTAArg52/DELTAGly121, at pH 7.0 and 25°C); Escherichia coli [Horiuchi 2010]
- 100 mM-1 s-1 for 7,8-dihydrofolate (mutant enzyme R44P, at 15°C, pH not specified in the publication); Escherichia coli [Yokota 2010]
- 10100 mM-1 s-1 for NADPH (pH 7.0, 25°C, under atmospheric pressure); Escherichia coli [Murakami 2010]
- 120 mM-1 s-1 for 7,8-dihydrofolate (mutant enzyme T86N, in 50 mM TES, pH 7.0, at 37°C); Trypanosoma brucei [Vanichtanankul 2011]
- 120 mM-1 s-1 for 7,8-dihydrofolate (mutant enzyme Y102F, at pH 7.0 and 25°C); Bacillus anthracis [Beierlein 2010]
- 1200 mM-1 s-1 for 7,8-dihydrofolate (mutant enzyme R44G, at 15°C, pH not specified in the publication); Escherichia coli [Yokota 2010]
- 130 mM-1 s-1 for 7,8-dihydrofolate (chimera with Homo sapiens enzyme, pH 7, 25°C); Escherichia coli [Rodrigues 2019]
- 1300 mM-1 s-1 for 7,8-dihydrofolate (mutant enzyme R44N, at 15°C, pH not specified in the publication); Escherichia coli [Yokota 2010]
- 15000 mM-1 s-1 for 7,8-dihydrofolate (pH 7.4, 37°C, wild-type enzyme); Homo sapiens [Cody 2009b]
- 1533.3 mM-1 s-1 for 10-formyl-dihydrofolate (pH 7.5, temperature not specified in the publication); Escherichia coli [Sah 2018]
- 160 mM-1 s-1 for 7,8-dihydrofolate (deletion mutant DELTAGly121, at pH 7.0 and 25°C); Escherichia coli [Horiuchi 2010]
- 1600 mM-1 s-1 for 7,8-dihydrofolate (mutant enzyme R44M, at 15°C, pH not specified in the publication); Escherichia coli [Yokota 2010]
- 1600 mM-1 s-1 for 7,8-dihydrofolate (pH 6.0, 25°C); Haloarcula japonica [Miyashita 2017]
- 16000 mM-1 s-1 for 7,8-dihydrofolate (wild-type, pH 7, 25°C); Escherichia coli [Rodrigues 2019]
- 16700 mM-1 s-1 for dihydrofolate (pH 7.0, 25°C, under atmospheric pressure); Escherichia coli [Murakami 2010]
- 1700 mM-1 s-1 for 7,8-dihydrofolate (mutant enzyme R44V, at 15°C, pH not specified in the publication); Escherichia coli [Yokota 2010]
- 17000 mM-1 s-1 for 7,8-dihydrofolate (pH 7.4, 37°C, mutant Q35S/N64S); Homo sapiens [Cody 2009b]
- 1900 mM-1 s-1 for 7,8-dihydrofolate (mutant enzyme R44A, at 15°C, pH not specified in the publication); Escherichia coli [Yokota 2010]
- 1900 mM-1 s-1 for 7,8-dihydrofolate (mutant enzyme R44S, at 15°C, pH not specified in the publication); Escherichia coli [Yokota 2010]
- 1900 mM-1 s-1 for NADPH (pH 7.0, 25°C, under atmospheric pressure); Moritella japonica [Murakami 2010]
- 19000 mM-1 s-1 for 7,8-dihydrofolate (pH 7.4, 37°C, wild-type enzyme); Pneumocystis jirovecii [Cody 2009b]
- 19200 mM-1 s-1 for 7,8-dihydrofolate (wild type enzyme, at pH 7.0 and 25°C); Escherichia coli [Horiuchi 2010]
- 20 mM-1 s-1 for 7,8-dihydrofolate (mutant enzyme F96I, at pH 7.0 and 25°C); Bacillus anthracis [Beierlein 2010]
- 200 mM-1 s-1 for 7,8-dihydrofolate (pH 8.0, 25°C); Haloarcula japonica [Miyashita 2017]
- 200 mM-1 s-1 for NADPH (pH 8.0, 25°C); Haloarcula japonica [Miyashita 2017]
- 2000 mM-1 s-1 for NADPH (wild-type, pH 7.0, 25°C); Streptococcus pneumoniae [Lee 2010]
- 210.56 mM-1 s-1 for NADP+ (pH 7.8, 25°C, recombinant enzyme); Schistosoma mansoni [Serrao 2017]
- 2200 mM-1 s-1 for 7,8-dihydrofolate (mutant enzyme R44C, at 15°C, pH not specified in the publication); Escherichia coli [Yokota 2010]
- 22000 mM-1 s-1 for 7,8-dihydrofolate (chimera with Listeria grayi enzyme, pH 7, 25°C); Escherichia coli [Rodrigues 2019]
- 230 mM-1 s-1 for 7,8-dihydrofolate (mutant enzyme R44D, at 15°C, pH not specified in the publication); Escherichia coli [Yokota 2010]
- 2300 mM-1 s-1 for 7,8-dihydrofolate (mutant enzyme R44K, at 15°C, pH not specified in the publication); Escherichia coli [Yokota 2010]
- 2300 mM-1 s-1 for 7,8-dihydrofolate (pH 6.0, 25°C, presence of 200 mM NaCl); Haloarcula japonica [Miyashita 2017]
- 24000 mM-1 s-1 for 7,8-dihydrofolate (chimera with Saccharomyces cerevisiae enzyme, pH 7, 25°C); Escherichia coli [Rodrigues 2019]
- 2500 mM-1 s-1 for 7,8-dihydrofolate (mutant enzyme R44H, at 15°C, pH not specified in the publication); Escherichia coli [Yokota 2010]
- 2500 mM-1 s-1 for 7,8-dihydrofolate (pH 6.0, 25°C, presence of 500 mM NaCl); Haloarcula japonica [Miyashita 2017]
- 2500 mM-1 s-1 for NADPH (pH 6.0, 25°C, presence of 500 mM NaCl); Haloarcula japonica [Miyashita 2017]
- 25000 mM-1 s-1 for 7,8-dihydrofolate (chimera with Haemophilus influenzae enzyme, pH 7, 25°C); Escherichia coli [Rodrigues 2019]
- 25200 mM-1 s-1 for dihydrofolate (pH 7.0, 25°C, under atmospheric pressure); Photobacterium profundum [Murakami 2010]
- 25500 mM-1 s-1 for NADPH (pH 7.0, 25°C, under atmospheric pressure); Shewanella violacea [Murakami 2010]
- 261000 mM-1 s-1 for 7,8-dihydrofolate (pH 7.4, 37°C, mutant N64S); Homo sapiens [Cody 2009b]
- 280 mM-1 s-1 for 7,8-dihydrofolate (mutant enzyme T86S, in 50 mM TES, pH 7.0, at 37°C); Trypanosoma brucei [Vanichtanankul 2011]
- 280 mM-1 s-1 for 7,8-dihydrofolate (wild type enzyme, at pH 7.0 and 25°C); Bacillus anthracis [Beierlein 2010]
- 29400 mM-1 s-1 for 7,8-dihydrofolate (deletion mutant DELTAAla145, at pH 7.0 and 25°C); Escherichia coli [Horiuchi 2010]
- 30 mM-1 s-1 for 7,8-dihydrofolate (deletion mutant DELTAGly121/DELTAAla145, at pH 7.0 and 25°C); Escherichia coli [Horiuchi 2010]
- 300 mM-1 s-1 for 7,8-dihydrofolate (pH 8.0, 25°C, presence of 500 mM NaCl); Haloarcula japonica [Miyashita 2017]
- 3200 mM-1 s-1 for NADPH (pH 6.0, 25°C, presence of 200 mM NaCl); Haloarcula japonica [Miyashita 2017]
- 3300 mM-1 s-1 for 7,8-dihydrofolate (deletion mutant DELTAGly67, at pH 7.0 and 25°C); Escherichia coli [Horiuchi 2010]
- 33000 mM-1 s-1 for 7,8-dihydrofolate (pH 7.4, 37°C, mutant Q35S); Homo sapiens [Cody 2009b]
- 3400 mM-1 s-1 for 7,8-dihydrofolate (wild type enzyme, at 15°C, pH not specified in the publication); Escherichia coli [Yokota 2010]
- 3512.5 mM-1 s-1 for NADPH (pH 7.5, temperature not specified in the publication, cosubstrate: 7,8-dihydrofolate); Escherichia coli [Sah 2018]
- 400 mM-1 s-1 for 7,8-dihydrofolate (pH 8.0, 25°C, presence of 200 mM NaCl); Haloarcula japonica [Miyashita 2017]
- 400 mM-1 s-1 for NADPH (pH 6.0, 25°C); Haloarcula japonica [Miyashita 2017]
- 400 mM-1 s-1 for NADPH (pH 8.0, 25°C, presence of 1000 mM NaCl); Haloarcula japonica [Miyashita 2017]
- 4000 mM-1 s-1 for 7,8-dihydrofolate (pH 7.4, 37°C, mutant K37Q); Pneumocystis carinii [Cody 2009b]
- 410 mM-1 s-1 for 7,8-dihydrofolate (deletion mutant DELTAArg52/DELTAAla145, at pH 7.0 and 25°C); Escherichia coli [Horiuchi 2010]
- 4560 mM-1 s-1 for 7,8-dihydrofolate (pH 7.5, temperature not specified in the publication); Escherichia coli [Sah 2018]
- 460 mM-1 s-1 for 7,8-dihydrofolate (deletion mutant DELTAArg52/DELTAGly67, at pH 7.0 and 25°C); Escherichia coli [Horiuchi 2010]
- 46600 mM-1 s-1 for dihydrofolate (pH 7.0, 25°C, under atmospheric pressure); Moritella yayanosii [Murakami 2010]
- 470 mM-1 s-1 for 7,8-dihydrofolate (mutant enzyme R44E, at 15°C, pH not specified in the publication); Escherichia coli [Yokota 2010]
- 47400 mM-1 s-1 for dihydrofolate (pH 7.0, 25°C, under atmospheric pressure); Shewanella violacea [Murakami 2010]
- 49000 mM-1 s-1 for 7,8-dihydrofolate (pH 7.4, 37°C, mutant N64F); Homo sapiens [Cody 2009b]
- 4924.24 mM-1 s-1 for 7,8-dihydrofolate (pH 7.8, 25°C, recombinant enzyme); Schistosoma mansoni [Serrao 2017]
- 500 mM-1 s-1 for 7,8-dihydrofolate (chimera with Plasmodium falciparum enzyme, pH 7, 25°C); Escherichia coli [Rodrigues 2019]
- 500 mM-1 s-1 for 7,8-dihydrofolate (mutant enzyme R44F, at 15°C, pH not specified in the publication); Escherichia coli [Yokota 2010]
- 5000 mM-1 s-1 for NADPH (mutant H26Y/Q60K/A77V/V78A/Q81H/Q91S/L100V/E133A/A149T, pH 7.0, 25°C); Streptococcus pneumoniae [Lee 2010]
- 547.3 mM-1 s-1 for NADPH (pH 7.5, temperature not specified in the publication, cosubstrate: 10-formyl-dihydrofolate); Escherichia coli [Sah 2018]
- 560 mM-1 s-1 for 7,8-dihydrofolate (mutant enzyme R44I, at 15°C, pH not specified in the publication); Escherichia coli [Yokota 2010]
- 58000 mM-1 s-1 for 7,8-dihydrofolate (pH 7.4, 37°C, wild-type enzyme); Pneumocystis carinii [Cody 2009b]
- 600 mM-1 s-1 for dihydrofolate (pH 7.0, 25°C, under atmospheric pressure); Moritella japonica [Murakami 2010]
- 600 mM-1 s-1 for NADPH (pH 8.0, 25°C, presence of 200 mM NaCl); Haloarcula japonica [Miyashita 2017]
- 6000 mM-1 s-1 for 7,8-dihydrofolate (chimera with Streptococcus dysgalactiae enzyme, pH 7, 25°C); Escherichia coli [Rodrigues 2019]
- 6000 mM-1 s-1 for dihydrofolate (mutant H26Y/Q60K/A77V/V78A/Q81H/Q91S/L100V/E133A/A149T, pH 7.0, 25°C, value above); Streptococcus pneumoniae [Lee 2010]
- 63000 mM-1 s-1 for 7,8-dihydrofolate (pH 7.4, 37°C, mutant Q35K); Homo sapiens [Cody 2009b]
- 660 mM-1 s-1 for 7,8-dihydrofolate (mutant enzyme R44W, at 15°C, pH not specified in the publication); Escherichia coli [Yokota 2010]
- 680 mM-1 s-1 for 7,8-dihydrofolate (mutant enzyme R44L, at 15°C, pH not specified in the publication); Escherichia coli [Yokota 2010]
- 6900 mM-1 s-1 for NADPH (pH 6, temperature not specified in the publication, isolate PKNY146CSP); Plasmodium knowlesi [Ittarat 2018]
- 70 mM-1 s-1 for 7,8-dihydrofolate (deletion mutant DELTAGly67/DELTAGly121, at pH 7.0 and 25°C); Escherichia coli [Horiuchi 2010]
- 7200 mM-1 s-1 for dihydrofolate (wild-type, pH 7.0, 25°C); Streptococcus pneumoniae [Lee 2010]
- 72300 mM-1 s-1 for 7,8-dihydrofolate (pH 6, temperature not specified in the publication, isolate PKNY146CSP); Plasmodium knowlesi [Ittarat 2018]
- 7600 mM-1 s-1 for NADPH (pH 7.0, 25°C, under atmospheric pressure); Photobacterium profundum [Murakami 2010]
- 800 mM-1 s-1 for 7,8-dihydrofolate (mutant enzyme R44Q, at 15°C, pH not specified in the publication); Escherichia coli [Yokota 2010]
- 800 mM-1 s-1 for 7,8-dihydrofolate (mutant enzyme R44T, at 15°C, pH not specified in the publication); Escherichia coli [Yokota 2010]
- 800 mM-1 s-1 for NADPH (pH 7.0, 25°C, under atmospheric pressure); Moritella yayanosii [Murakami 2010]
- 800 mM-1 s-1 for NADPH (pH 8.0, 25°C, presence of 500 mM NaCl); Haloarcula japonica [Miyashita 2017]
- 810 mM-1 s-1 for 7,8-dihydrofolate (wild type enzyme, in 50 mM TES, pH 7.0, at 37°C); Trypanosoma brucei [Vanichtanankul 2011]
- 830 mM-1 s-1 for 7,8-dihydrofolate (deletion mutant DELTAArg52, at pH 7.0 and 25°C); Escherichia coli [Horiuchi 2010]
- 8600 mM-1 s-1 for 7,8-dihydrofolate (deletion mutant DELTAGly67/DELTAAla145, at pH 7.0 and 25°C); Escherichia coli [Horiuchi 2010]
- 88000 mM-1 s-1 for 7,8-dihydrofolate (pH 7.4, 37°C, mutant Q35K/N64F); Homo sapiens [Cody 2009b]
- 900 mM-1 s-1 for 7,8-dihydrofolate (mutant enzyme R44Y, at 15°C, pH not specified in the publication); Escherichia coli [Yokota 2010]

Specific activity:
- coupled radiometric assay; Bos taurus, Plasmodium falciparum [Reyes 1986]
- ecDHFR shows a monotonous decrease of its activity with increasing pressure, down to 50% at 250 MPa; Escherichia coli [Murakami 2010]
- enzyme assay; Gallus gallus, Sus scrofa, Bos taurus, Cricetulus sp., Rattus norvegicus [Huennekens 1976, Stanley 1971]
- mjDHFR loses its activity significantly even in the low-pressure region and almost completely above 100 MPa, which may be related to its low substrate-binding ability; Moritella japonica [Murakami 2010]
- overview; Gallus gallus, Mus musculus, Sus scrofa, Bos taurus, Cricetulus sp., Glycine max, Daucus carota [Huennekens 1976, Cella 1993]
- ppDHFR shows a monotonous decrease of its activity with increasing pressure, down to 20% at 250 MPa; Photobacterium profundum [Murakami 2010]
- selenomethionine-containing mutants; Escherichia coli [Shaw 1999]
- the activity is invariant below 75 MPa and then gradually decreases with increasing pressure down to 30% at 250 MPa; Moritella yayanosii [Murakami 2010]
- the enzymatic activity of svDHFR increases with pressure to 110% at around 75 MPa and then decreases to 60% at 250 MPa; Shewanella violacea [Murakami 2010]
- 0.0025 µmol/min/mg (bifunctional enzyme DHFR-thymidylate synthase, substrate folate); Leishmania major [Nare 1997]
- 0.005 µmol/min/mg (liver cell mitochondria, pH 7.5, temperature not specified in the publication); Mus musculus [Hughes 2015]
- 0.006 µmol/min/mg (liver cell mitochondria, pH 7.5, temperature not specified in the publication); Rattus norvegicus [Hughes 2015]
- 0.009 µmol/min/mg (kidney cell mitochondria, pH 7.5, temperature not specified in the publication); Rattus norvegicus [Hughes 2015]
- 0.011 µmol/min/mg (substrate dihydrosarcinapterin, pH 6.8, 23°C); Methylorubrum extorquens [Burton 2018]
- 0.041 µmol/min/mg (substrate dihydrosarcinapterin, pH 6.8, 23°C); Methylorubrum extorquens [Burton 2018]
- 0.044 µmol/min/mg (mitochondria of cancer cell line 4T1, pH 7.5, temperature not specified in the publication); Mus musculus [Hughes 2015]
- 0.058 µmol/min/mg (leukemia cells); Mus musculus [Chello 1972]
- 0.6-0.7 µmol/min/mg (recombinant mutants S108V and S108M); Plasmodium falciparum [Sirawaraporn 1997]
- 0.75 µmol/min/mg (methotrexate-sensitive strain); Cricetulus griseus [Gupta 1977a]
- 0.82 µmol/min/mg (wild-type, 25°C, pH 7.0); Plasmodium falciparum [Kamchonwongpaisan 2007]
- 0.85 µmol/min/mg (methotrexate-resistant strain); Cricetulus griseus [Gupta 1977a]
- 1 µmol/min/mg (recombinant mutants S108C and S108L); Plasmodium falciparum [Sirawaraporn 1997]
- 1.2 µmol/min/mg (purified recombinant bifunctional enzyme DHFR-TS with Tsf tag, pH 7.4, 25°C from a TS-deficient Escherichia coli strain (thyA-)); Trypanosoma brucei [Gibson 2016]
- 1.7 µmol/min/mg (purified recombinant enzyme); Plasmodium vivax [Tahar 2001]
- 1.75 µmol/min/mg (purified enzyme); Saccharomyces cerevisiae [Nagelschmidt 1972]
- 10.4 µmol/min/mg (strain PC 178); Burkholderia cepacia [Burns 1989]
- 10.8 µmol/min/mg (purified enzyme); Daucus carota [Toth 1987]
- 103 µmol/min/mg (purified enzyme); Bos taurus [Peterson 1975]
- 11 µmol/min/mg (methotrexate resistant cells, L1210 (R), 25°C); Mus musculus [Freisheim 1984]
- 11.6 µmol/min/mg (amethopterin-resistant cells L1210/S); Mus musculus [Huennekens 1976]
- 12 µmol/min/mg (30°C); Lacticaseibacillus casei [Freisheim 1984]
- 12 µmol/min/mg (recombinant bifunctional enzyme); Trypanosoma brucei [Gamarro 1995]
- 122.9 µmol/min/mg (His-tagged enzyme, pH 7.5, 37°C); Halalkalibacterium halodurans [Redecke 2007]
- 122.9 µmol/min/mg (pH 7.5, 37°C); Halalkalibacterium halodurans [Redecke 2007]
- 13 µmol/min/mg (pH 7.0, 25°C, recombinant His-tagged enzyme); Danio rerio [Kao 2008]
- 132 µmol/min/mg; Escherichia coli [Hall 1989]
- 138.4 µmol/min/mg (wild-type, pH 7.5, 37°C); Halalkalibacterium halodurans [Redecke 2007]
- 14 µmol/min/mg (chicken liver, 28°C); Gallus gallus [Freisheim 1984]
- 15 µmol/min/mg (crude extract); Glycine max [Ratnam 1987]
- 15 µmol/min/mg (human WIL2 (M4) cells, 22°C); Homo sapiens [Freisheim 1984]
- 15 µmol/min/mg (mutant R53M enzyme); Leishmania major [Arrebola 1994]

References:
[Freisheim 1984] Freisheim, J.H.; Matthews, D.A. The comparative biochemistry of dihydrofolate reductase (1984), Folate Antagonists Ther. Agents (Sirotnak, F. M. , ed. ), 1, 69-131.
[Hall 1989] Hall, J.G.; Frieden, C. Protein fragments as probes in the study of protein folding mechanisms: differential effects of dihydrofolate reductase fragments on the refolding of the intact protein (1989), Proc. Natl. Acad. Sci. USA, 86, 3060-3064.
[Chello 1972] Chello, P.L.; Cashmore, A.R.; Jacobs, S.A.; Bertino, J.R. Improved purification of tetrahydrofolate dehydrogenase from L1210 leukemia by affinity chromatography (1972), Biochim. Biophys. Acta, 268, 30-34.
[Reyes 1986] Reyes, P.; Rathod, P.K. Dihydrofolate reductase: a coupled radiometric assay (1986), Methods Enzymol., 122, 360-367.
[Huennekens 1976] Huennekens, F.M.; Vitols, K.S.; Whiteley, J.M.; Neef, V.G. Dihydrofolate reductase (1976), Methods Cancer Res., 13, 199-225.
[Dann 1976] Dann, J.G.; Ostler, G.; Bjur, R.A.; King, R.W.; Scudder, P.; Turner, P.C.; Roberts, G.C.K.; Burgen, A.S.V.; Harding, N.G.L. Large-scale purification and characterization of dihydrofolate reductase from a methotrexate-resistant strain of Lactobacillus casei (1976), Biochem. J., 157, 559-571.
[Ratnam 1987] Ratnam, S.; Delcamp, T.J.; Hynes, J.B.; Freisheim, J.H. Purification and characterization of dihydrofolate reductase from soybean seedlings (1987), Arch. Biochem. Biophys., 255, 279-289.
[Nagelschmidt 1972] Nagelschmidt, M.; Jaenicke, L. Dihydrofolate reductase from bakers yeast. Purification and properties (1972), Hoppe-Seyler's Z. Physiol. Chem., 353, 773-781.
[Burns 1989] Burns, J.L.; Lien, D.M.; Hedin, L.A. Isolation and characterization of dihydrofolate reductase from trimethoprim-susceptible and trimethoprim-resistant Pseudomonas cepacia (1989), Antimicrob. Agents Chemother., 33, 1247-1251.
[Toth 1987] Toth, I.; Lazar, G.; Goodman, H.M. Purification and immunochemical charaterization of a dihydrofolate reductase-thymidylate synthase enzyme complex from wild-carrot cells (1987), EMBO J., 6, 1853-1858.
[Gupta 1977a] Gupta, R.S.; Flintoff, W.F.; Siminovitch, L. Purification and properties of dihydrofolate reductase from methotrexate-sensitive and methotrexate-resistant Chinese hamster ovary cells (1977), Can. J. Biochem., 55, 445-452.
[Stanley 1971] Stanley, B.G.; Neal, G.E.; Williams, D.C. Dihydrofolic reductase (5,6,7,8-tetrahydrofolate:NADP oxidoreductase, EC 1.5.1.3) (1971), Methods Enzymol., 18B, 775-779.
[Jarabak 1971] Jarabak, J.; Bachur, N.R. A soluble dihydrofolate reductase from human placenta: purification and properties (1971), Arch. Biochem. Biophys., 142, 417-425.
[Peterson 1975] Peterson, D.L.; Gleisner, J.M.; Blakley, R.L. Bovine liver dihydrofolate reductase: purification and properties of the enzyme (1975), Biochemistry, 14, 5261-5267.
[Haber 1981] Haber, D.A.; Beverley, S.M.; Kiely, M.L.; Schimke, R.T. Properties of an altered dihydrofolate reductase encoded by amplified genes in cultured mouse fibroblasts (1981), J. Biol. Chem., 256, 9501-9510.
[Morandi 1981] Morandi, C.; Attardi, G. Isolation and characterization of dihydrofolic acid reductase from methotrexate-sensitive and -resistant human cell lines (1981), J. Biol. Chem., 256, 10169-10175.
[Kaufman 1966] Kaufman, B.T.; Gardiner, R.C. Studies on dihydrofolic reductase. I. Purification and properties of dihydrofolic reductase from chicken liver (1966), J. Biol. Chem., 241, 1319-1328.
[Gamarro 1995] Gamarro, F.; Yu, P.L.; Zhao, J.; Edman, U.; Greene, P.J.; Santi, D. Trypanosoma brucei dihydrofolate reductase-thymidylate synthase: gene isolation and expression and characterization of the enzyme (1995), Mol. Biochem. Parasitol., 72, 11-22.
[Shaw 1999] Shaw, D.; Odom, J.D.; Dunlap, R.B. High expression and steady-state kinetic characterization of methionine site-directed mutants of Escherichia coli methionyl- and selenomethionyl-dihydrofolate reductase (1999), Biochim. Biophys. Acta, 1429, 401-410.
[Sirawaraporn 1997] Sirawaraporn, W.; Yongkiettrakul, S.; Sirawaraporn, R.; Yuthavong, Y.; Santi, D.V. Plasmodium falciparum: asparagine mutant at residue 108 of dihydrofolate reductase is an optimal antifolate-resistant single mutant (1997), Exp. Parasitol., 87, 245-252.
[Cinquina 2000] Cinquina, C.C.; Grogan, E.; Sun, R.; Lin, S.F.; Beardsley, G.P.; Miller, G. Dihydrofolate reductase from Kaposi's sarcoma-associated herpesvirus (2000), Virology, 268, 201-217.
[Tahar 2001] Tahar, R.; de Pecoulas, P.E.; Basco, L.K.; Chiadmi, M.; Mazabraud, A. Kinetic properties of dihydrofolate reductase from wild-type and mutant Plasmodium vivax expressed in Escherichia coli (2001), Mol. Biochem. Parasitol., 113, 241-249.
[Cella 1993] Cella, R.; Parisi, B. Dihydrofolate reductase and thymidylate synthase in plants: An open problem (1993), Physiol. Plant., 88, 509-521.
[Blecher 1993] Blecher, O.; Goldman, S.; Mevarech, M. High expression in Escherichia coli of the gene coding for dihydrofolate reductase of the extremely halophilic archaebacterium Haloferax volcanii. Reconstitution of the active enzyme and mutation studies (1993), Eur. J. Biochem., 216, 199-203.
[Nare 1997] Nare, B.; Hardy, L.W.; Beverley, S.M. The roles of pteridine reductase 1 and dihydrofolate reductase-thymidylate synthase in pteridine metabolism in the protozoan parasite Leishmania major (1997), J. Biol. Chem., 272, 13883-13891.
[Arrebola 1994] Arrebola, R.; Olmo, A.; Reche, P.; Garvey, E.P.; Santi, D.V.; Ruiz-Perez, L.M.; Gonzalez-Pacanowska, D. Isolation and characterization of a mutant dihydrofolate reductase-thymidylate synthase from methotrexate-resistant Leishmania cells (1994), J. Biol. Chem., 269, 10590-10596.
[Navarro-Peran 2005] Navarro-Peran, E.; Cabezas-Herrera, J.; Hiner, A.N.; Sadunishvili, T.; Garcia-Canovas, F.; Rodriguez-Lopez, J.N. Kinetics of the inhibition of bovine liver dihydrofolate reductase by tea catechins: origin of slow-binding inhibition and pH studies (2005), Biochemistry, 44, 7512-7525.
[Redecke 2007] Redecke, L.; Brehm, M.A.; Bredehorst, R. Cloning and characterization of dihydrofolate reductase from a facultative alkaliphilic and halotolerant bacillus strain (2007), Extremophiles, 11, 75-83.
[Ohmae 2005] Ohmae, E.; Fukumizu, Y.; Iwakura, M.; Gekko, K. Effects of mutation at methionine-42 of Escherichia coli dihydrofolate reductase on stability and function: implication of hydrophobic interactions (2005), J. Biochem., 137, 643-652.
[Iwakura 2006] Iwakura, M.; Maki, K.; Takahashi, H.; Takenawa, T.; Yokota, A.; Katayanagi, K.; Kamiyama, T.; Gekko, K. Evolutional design of a hyperactive cysteine- and methionine-free mutant of Escherichia coli dihydrofolate reductase (2006), J. Biol. Chem., 281, 13234-13246.
[Japrung 2007] Japrung, D.; Leartsakulpanich, U.; Chusacultanachai, S.; Yuthavong, Y. Conflicting requirements of Plasmodium falciparum dihydrofolate reductase mutations conferring resistance to pyrimethamine-WR99210 combination (2007), Antimicrob. Agents Chemother., 51, 4356-4360.
[Kao 2008] Kao, T.T.; Wang, K.C.; Chang, W.N.; Lin, C.Y.; Chen, B.H.; Wu, H.L.; Shi, G.Y.; Tsai, J.N.; Fu, T.F. Characterization and comparative studies of zebrafish and human recombinant dihydrofolate reductases-inhibition by folic acid and polyphenols (2008), Drug Metab. Dispos., 36, 508-516.
[Boeck 2007] Boeck, R.A.; Soulages, J.L.; Barrow, W.W. Substrate and inhibitor specificity of Mycobacterium avium dihydrofolate reductase (2007), FEBS J., 274, 3286-3298.
[Kamchonwongpaisan 2007] Kamchonwongpaisan, S.; Vanichtanankul, J.; Taweechai, S.; Chitnumsub, P.; Yuthavong, Y. The role of tryptophan-48 in catalysis and binding of inhibitors of Plasmodium falciparum dihydrofolate reductase (2007), Int. J. Parasitol., 37, 787-793.
[Takahashi 2007] Takahashi, H.; Arai, M.; Takenawa, T.; Sota, H.; Xie, Q.H.; Iwakura, M. Stabilization of hyperactive dihydrofolate reductase by cyanocysteine-mediated backbone cyclization (2007), J. Biol. Chem., 282, 9420-9429.
[Volpato 2007] Volpato, J.P.; Fossati, E.; Pelletier, J.N. Increasing methotrexate resistance by combination of active-site mutations in human dihydrofolate reductase (2007), J. Mol. Biol., 373, 599-611.
[Cody 2009b] Cody, V.; Pace, J.; Makin, J.; Piraino, J.; Queener, S.F.; Rosowsky, A. Correlations of inhibitor kinetics for Pneumocystis jirovecii and human dihydrofolate reductase with structural data for human active site mutant enzyme complexes (dagger) (double dagger) (2009), Biochemistry, 48, 1702-1711.
[Chazarra 2010] Chazarra, S.; Aznar-Cervantes, S.; Sanchez-del-Campo, L.; Cabezas-Herrera, J.; Xiaofeng, W.; Cenis, J.L.; Rodriguez-Lopez, J.N. Purification and kinetic properties of human recombinant dihydrofolate reductase produced in Bombyx mori chrysalides (2010), Appl. Biochem. Biotechnol., 162, 1834-1846.
[Lee 2010] Lee, J.; Yennawar, N.H.; Gam, J.; Benkovic, S.J. Kinetic and structural characterization of dihydrofolate reductase from Streptococcus pneumoniae (2010), Biochemistry, 49, 195-206.
[Murakami 2010] Murakami, C.; Ohmae, E.; Tate, S.; Gekko, K.; Nakasone, K.; Kato, C. Cloning and characterization of dihydrofolate reductases from deep-sea bacteria (2010), J. Biochem., 147, 591-599.
[Vanichtanankul 2011] Vanichtanankul, J.; Taweechai, S.; Yuvaniyama, J.; Vilaivan, T.; Chitnumsub, P.; Kamchonwongpaisan, S.; Yuthavong, Y. Trypanosomal dihydrofolate reductase reveals natural antifolate resistance (2011), ACS Chem. Biol., 6, 905-911.
[Yokota 2010] Yokota, A.; Takahashi, H.; Takenawa, T.; Arai, M. Probing the roles of conserved arginine-44 of Escherichia coli dihydrofolate reductase in its function and stability by systematic sequence perturbation analysis (2010), Biochem. Biophys. Res. Commun., 391, 1703-1707.
[Horiuchi 2010] Horiuchi, Y.; Ohmae, E.; Tate, S.; Gekko, K. Coupling effects of distal loops on structural stability and enzymatic activity of Escherichia coli dihydrofolate reductase revealed by deletion mutants (2010), Biochim. Biophys. Acta, 1804, 846-855.
[Evans 2010] Evans, R.M.; Behiry, E.M.; Tey, L.H.; Guo, J.; Loveridge, E.J.; Allemann, R.K. Catalysis by dihydrofolate reductase from the psychropiezophile Moritella profunda (2010), ChemBioChem, 11, 2010-2017.
[Beierlein 2010] Beierlein, J.M.; Karri, N.G.; Anderson, A.C. Targeted mutations of Bacillus anthracis dihydrofolate reductase condense complex structure-activity relationships (2010), J. Med. Chem., 53, 7327-7336.
[Serrao 2017] Serrao, V.; Romanello, L.; Cassago, A.; de Souza, J.; Cheleski, J.; DeMarco, R.; Brandao-Neto, J.; Pereira, H. Structure and kinetics assays of recombinant Schistosoma mansoni dihydrofolate reductase (2017), Acta Trop., 170, 190-196 .
[Cody 2013] Cody, V.; Pace, J.; Queener, S.; Adair, O.; Gangjee, A. Kinetic and structural analysis for potent antifolate inhibition of Pneumocystis jirovecii, Pneumocystis carinii, and human dihydrofolate reductases and their active-site variants (2013), Antimicrob. Agents Chemother., 57, 2669-2677 .
[Hughes 2015] Hughes, L.; Carton, R.; Minguzzi, S.; McEntee, G.; Deinum, E.E.; OConnell, M.J.; Parle-McDermott, A. An active second dihydrofolate reductase enzyme is not a feature of rat and mouse, but they do have activity in their mitochondria (2015), FEBS Lett., 589, 1855-1862 .
[Gibson 2016] Gibson, M.W.; Dewar, S.; Ong, H.B.; Sienkiewicz, N.; Fairlamb, A.H. Trypanosoma brucei DHFR-TS revisited characterisation of a bifunctional and highly unstable recombinant dihydrofolate reductase-thymidylate synthase (2016), PLoS Negl. Trop. Dis., 10, e0004714 .
[Sah 2018] Sah, S.; Shah, R.; Govindan, A.; Varada, R.; Rex, K.; Varshney, U. Utilisation of 10-formyldihydrofolate as substrate by dihydrofolate reductase (DHFR) and 5-aminoimidazole-4-carboxamide ribonucleotide (AICAR) tranformylase/IMP cyclohydrolase (PurH) in Escherichia coli (2018), Microbiology, 164, 982-991 .
[Miyashita 2017] Miyashita, Y.; Ohmae, E.; Ikura, T.; Nakasone, K.; Katayanagi, K. Halophilic mechanism of the enzymatic function of a moderately halophilic dihydrofolate reductase from Haloarcula japonica strain TR-1 (2017), Extremophiles, 21, 591-602 .
[Burton 2018] Burton, M.; Abanobi, C.; Wang, K.; Ma, Y.; Rasche, M. Substrate specificity analysis of dihydrofolate/dihydromethanopterin reductase homologs in methylotrophic alpha-proteobacteria (2018), Front. Microbiol., 9, 2439 .
[Ittarat 2018] Ittarat, W.; Pornthanakasem, W.; Mungthin, M.; Suwandittakul, N.; Leelayoova, S.; Tarnchompoo, B.; Yuthavong, Y.; Kongkasuriyachai, D.; Leartsakulpanich, U. Characterization of Plasmodium knowlesi dihydrofolate reductase-thymidylate synthase and sensitivity to antifolates (2018), Parasitol. Int., 67, 787-792 .
[Tobias 2018] Tobias, A.M.; Toska, D.; Lange, K.; Eck, T.; Bhat, R.; Janson, C.A.; Rotella, D.P.; Gubler, U.; Goodey, N.M. Expression, purification, and inhibition profile of dihydrofolate reductase from the filarial nematode Wuchereria bancrofti (2018), PLoS ONE, 13, e0197173 .
[Rodrigues 2019] Rodrigues, J.V.; Ogbunugafor, C.B.; Hartl, D.L.; Shakhnovich, E.I. Chimeric dihydrofolate reductases display properties of modularity and biophysical diversity (2019), Protein Sci., 28, 1359-1367 .